Complex: Alternative pathway pathogen cell-bound C5 convertase complex C3bBbC3bP
Organism: Homo sapiens
Complex Portal accession: CPX-5605
Assembly: Heterotrimer

A serine-type endopeptidase complex of the alternative pathway of complement activation of the innate immune system. Cleaves Complement C5 precurser (P01031) into anaphylatoxin C5a (P01031-PRO_0000005988) and Complement C5b (P01031-PRO_0000005985, P01031-PRO_0000005989). Only occurs bound to pathogen cells and binds to target cells via its reactive thioester moiety. Properdin-binding stablises C3bBbC3b convertase (CPX-5604) and prevents its inactivation by Factor H (P08603). Following properdin dissociation the complex combines with C5b, C6 (P13671), C7 (P10643), C8A (P07357), C8B (P07358) & C8G (P07360) and C9 (P02748) to form the Membrane Attack Complex (CPX-6159). Lack of protection, due to familial mutations in the complement genes or the presence of autoantibodies against regulators has been linked to atypical hemolytic uremic syndrome (aHUS) and C3 glomerulopathies (C3G) in kidneys and age-related macular degeneration (AMD) in eyes. Conditions of chronic and acute inflammations, as in rheumatoid arthritis, strokes, and heart attacks, become aggravated by complement activation against the disturbed tissue.

Properties: The alternative pathway is continuously activated at a low level. C3 precursor is first processed by the removal of 4 Arg residues and spontaneous hydrolysis due to the breakdown of the internal thioester bond forms C3(H2O) (disulfide bonded P01024-PRO_0000005909 & P01024-PRO_0000005908). C3(H2O) subsequently binds factor B that is cleaved by Factor D (P00746) into 2 fragments: CFBa and CFBb. CFBb, a serine protease, then combines with complement factor C3(H2O) or C3b to generate the C3 or C5 convertases. Proteolytic cleavage of C3 to C3b is accompanied by large conformational changes that result in the exposure of cryptic binding sites required for convertase assembly and regulation. This includes a significant movement of the thioester-bond-containing domain through which C3b attaches to target surfaces.

Gene Ontology: cytoplasmic side of Golgi membrane (GO:0098548); positive regulation of opsonization (GO:1903028); complement activation (GO:0006956); positive regulation of immune response (GO:0050778); serine-type endopeptidase activity (GO:0004252)

Components:
1. the complex Alternative pathway C3 convertase complex C3bBb (CPX-5601), 5 copies
2. the complex Complement C3b complex (CPX-973), 5 copies
3. CFP (Properdin, UniProt P27918), 2 copies

All protein subunits: C3, CFB, CFP
Disease: Complement component 3 (C3) deficiency [MONDO:0013417]: a rare, autosomal recessive defect of the complement classical pathway. Patients develop recurrent, severe, pyogenic infections because of ineffective opsonization of pathogens. Some patients may also develop autoimmune disorders, such as arthralgia and vasculitic rashes, lupus-like syndrome and membranoproliferative glomerulonephritis.; Atypical hemolytic-uremic syndrome with C3 anomaly [MONDO:0016244 & MONDO:0013043]: an autosomal dominant, atypical form of hemolytic-uremic syndrome (aHUS, a thrombotic microangiopathy) characterized by mechanical hemolytic anemia, thrombocytopenia, and renal dysfunction.; Age-related macular degeneration [EFO:0001365]: age-related macular degeneration usually in older adults which results in a loss of vision in the center of the visual field (the macula lutea) because of damage to the retina. Manifests as ophthalmoscopically visible yellowish accumulations of protein and lipid that lie beneath the retinal pigment epithelium and within an elastin-containing structure known as Bruch membrane. Occurs in dry and wet forms. Most common cause of irreversible vision loss in the developed world.
EC: 3.4.21.47
Evidence: biological system reconstruction evidence based on inference from background scientific knowledge used in manual assertion (ECO:0005547)
References: PMID 27782331, PMID 27031863, PMID 2909614, PMID 16301317, PMID 23901101, PMID 26489954